MNXR205625: reaction in the MetaNetX namespace

Reaction: 2 1-naphthol + O2 = 2 naphthalene-1,4-diol
Mass and charge balanced.
Compounds:
- 1-naphthol (MNXM4238; chebi:10319), C10H8O, charge 0, SMILES OC1=C2C=CC=CC2=CC=C1
- O2 (MNXM735438; chebi:15379), O2, charge 0, SMILES O=O
- naphthalene-1,4-diol (MNXM6355; chebi:34063), C10H8O2, charge 0, SMILES OC1=CC=C(O)C2=CC=CC=C12

The same reaction in each source database:
- VMH HMR_7009: O2 + 2 1-Naphthol => 2 1,4-Dihydroxynaphthalene
